MFN2 mutation
KEGG variant 9927v1, Homo sapiens
Type: Loss of function
Gene: MFN2  mitofusin 2

[Variations]
* mutations; OmimVar: 608507

[Networks]
* Mitophagy (nt06536)

[Diseases]
* Charcot-Marie-Tooth disease (H00264)

[References]
* El Fissi N et al. Mitofusin gain and loss of function drive pathogenesis in Drosophila models of CMT2A neuropathy. EMBO Rep 19:embr.201745241 (2018) PMID:29898954
* Schiavon CR et al. Impaired Mitochondrial Mobility in Charcot-Marie-Tooth Disease. Front Cell Dev Biol 9:624823 (2021) PMID:33598463
